Text mining of the figure suggests these Homo sapiens genes: ACTG2, ACTB, RHOA, ACTA1, ACTA2, ACTC1, ARHGAP1, ACTG1, ROCK2, RND3, ROCK1

Caption: The life cycle of blebs is governed by 2 small GTPases. Rnd3 is preferentially recruited to the actin cortex-free membrane protrusion. During expansion phase, reassembly of actin cortex was actively suppressed by Rnd3-p190BRhoGAP complex and bleb continues to expand passively by the intracellular pressure. Sporadic activation of RhoA is stabilized locally by the phosphorylation of Rnd3 by RhoA-ROCK pathway because phosphorylated Rnd3 is removed from the plasma membrane.
Paper: How do cells sense actin cortex-free membrane?. Junichi Ikenouchi. Cell Cycle. 2016;15(20):2687-2688. PMC5053563, F1
Pathway figure: Life cycle of blebs is governed by 2 small GTPases
